# Crp regulon

Organism: Thermosynechococcus elongatus BP-1
Source: RegPrecise 3
Regulator type: Transcription factor
Regulation mode: repressor (activator)
Size: 6 genes in 5 operons
Method: comparative genomics reconstruction; positions are relative to the first gene's start codon

Regulated operons:
- sigF. Site: TGTGGTCAAGATCACA at -174 (score 4.7). Genes: sigF: RNA polymerase sigma-37.
- serS-murF. Site: ATTGATCTAAAACAAC at 3 (score 4.2). Genes: serS: Seryl-tRNA synthetase (EC 6.1.1.11); murF: UDP-N-acetylmuramoyl-tripeptide--D-alanyl-D-alanine ligase (EC 6.3.2.10).
- SYNPCC7002_A0129. Site: TGTGAGCATATTCAAC at -437 (score 4.2). Genes: SYNPCC7002_A0129: Transcription regulator, AbrB family.
- apcC. Site: CATGAAAGAAGTCACC at -233 (score 3.6). Genes: apcC: Phycobilisome linker polypeptide, allophycocyanin-associated.
- rlpA. Site: GGTGATCTGAGTCACA at -317 (score 4.8). Genes: rlpA (tlr0333): Predicted lipoprotein A.

Effector: Cyclic 3',5'-AMP
Regulator family: CRP
Regulator locus tag: tll2136
Regulog: Crp - Cyanobacteria
